Regulated entity: BCR-Dk
Type: complex
Organism: Homo sapiens
Identifier: SIGNOR-C435
Members: Immunoglobulin delta heavy chain, Immunoglobulin kappa light chain, CD79A, CD79B

Curated causal relations that act on it:
1. antigen (small molecule) up-regulates the activity of BCR-Dk (complex) by binding.
  Evidence (PMID 32323266; Homo sapiens, B-lymphocyte): The recognition of antigen by the BCR initiates BCR signaling cascade.
2. BLK (Tyrosine-protein kinase Blk) up-regulates the activity of BCR-Dk (complex) by phosphorylation.
  Evidence (PMID 32323266; Homo sapiens, B-lymphocyte): The CD79 molecules contain signaling molecules called immunoreceptor tyrosine-based activation motifs (ITAMs) in their intracellular portion. ITAMs are bound by the SRC kinases such as LYN, FYN and B-lymphoid tyrosine kinase (BLK). The crosslinking of BCR by specific antigens induces phosphorylation of ITAM tyrosines by these SRC kinases.
3. FYN (Tyrosine-protein kinase Fyn) up-regulates the activity of BCR-Dk (complex) by phosphorylation.
  Evidence (PMID 32323266; Homo sapiens, B-lymphocyte): The CD79 molecules contain signaling molecules called immunoreceptor tyrosine-based activation motifs (ITAMs) in their intracellular portion. ITAMs are bound by the SRC kinases such as LYN, FYN and B-lymphoid tyrosine kinase (BLK). The crosslinking of BCR by specific antigens induces phosphorylation of ITAM tyrosines by these SRC kinases.
4. LYN (Tyrosine-protein kinase Lyn) up-regulates the activity of BCR-Dk (complex) by phosphorylation.
  Evidence (PMID 32323266; Homo sapiens, B-lymphocyte): The CD79 molecules contain signaling molecules called immunoreceptor tyrosine-based activation motifs (ITAMs) in their intracellular portion. ITAMs are bound by the SRC kinases such as LYN, FYN and B-lymphoid tyrosine kinase (BLK). The crosslinking of BCR by specific antigens induces phosphorylation of ITAM tyrosines by these SRC kinases.
5. CD79A (B-cell antigen receptor complex-associated protein alpha chain) is a component of BCR-Dk (complex).
  Evidence (PMID 32323266; Homo sapiens, B-lymphocyte): BCR consists of a pair of identical immunoglob- ulin heavy (IgH) and light (IgL) chains. though membrane BCR per se is not able to transduce downstream signaling, it does so by making BCR complex with CD79. The extracellular portion of the BCR is non-covalently coupled to a disulfide-linked heterodimer of the CD79A and CD79B. This association allows expression of BCR on the plasma membrane and BCR internalization after antigen recognition.
6. CD79B (B-cell antigen receptor complex-associated protein beta chain) is a component of BCR-Dk (complex).
  Evidence (PMID 32323266; Homo sapiens, B-lymphocyte): BCR consists of a pair of identical immunoglob- ulin heavy (IgH) and light (IgL) chains. though membrane BCR per se is not able to transduce downstream signaling, it does so by making BCR complex with CD79. The extracellular portion of the BCR is non-covalently coupled to a disulfide-linked heterodimer of the CD79A and CD79B. This association allows expression of BCR on the plasma membrane and BCR internalization after antigen recognition.
7. Immunoglobulin delta heavy chain (Immunoglobulin delta heavy chain) is a component of BCR-Dk (complex).
  Evidence (PMID 20176268; Homo sapiens, B-lymphocyte): Immunoglobulins (Igs) belong to the eponymous immunoglobulin super-family (IgSF). They consist of two heavy (H) and two light (L) chains, where the L chain can consist of either a κ or a λ chain. There are five main classes of heavy chain C domains. Each class defines the IgM, IgG, IgA, IgD, and IgE isotypes.
8. Immunoglobulin kappa light chain (Immunoglobulin kappa light chain) is a component of BCR-Dk (complex).
  Evidence (PMID 20176268; Homo sapiens, B-lymphocyte): Immunoglobulins (Igs) belong to the eponymous immunoglobulin super-family (IgSF). They consist of two heavy (H) and two light (L) chains, where the L chain can consist of either a κ or a λ chain. There are five main classes of heavy chain C domains. Each class defines the IgM, IgG, IgA, IgD, and IgE isotypes.